Curated chemical-gene interactions, Comparative Toxicogenomics Database
Organism: Homo sapiens

Interactions in context:
- the compound inhibits the reaction [Adenosine Diphosphate analog results in increased expression of [ITGA2B protein binds to ITGB3 protein]] (PMID 18404433)
- the compound promotes the reaction [cangrelor inhibits the reaction [Adenosine Diphosphate analog results in increased expression of [ITGA2B protein binds to ITGB3 protein]]] (PMID 18404433)
- the compound binds to and results in decreased activity of P2RY1 protein (PMID 22129738)
- the compound inhibits the reaction [P2RY1 protein promotes the reaction [Adenosine Triphosphate results in decreased susceptibility to Hydrogen Peroxide]] (PMID 22129738)
- the compound inhibits the reaction [Adenosine Diphosphate analog results in increased expression of SELP protein] (PMID 18404433)
- the compound promotes the reaction [cangrelor inhibits the reaction [Adenosine Diphosphate analog results in increased expression of SELP protein]] (PMID 18404433)

Compound: N(6)-methyl-2'-deoxyadenosine 3',5'-diphosphate (MeSH C111914)
